MNXR159144: Lecithin-Cholesterol Acyltransferase, Formation of 1-Palmitoylglycerophosphoethanolamine

Reaction: Cholesterol ester (from FULLR2) + 1-hexadecanoyl-sn-glycero-3-phosphoethanolamine = phosphatidylethanolamine + cholesterol
Not balanced or not checked.
Compounds:
- Cholesterol ester (from FULLR2) (MNXM10930; biggM:xolest2_hs), C28H45O2*, charge 0, SMILES [*]C(=O)O[C@H]1CC[C@@]2(C)C(=CC[C@H]3[C@@H]4CC[C@H]([C@H](C)CCCC(C)C)[C@@]4(C)CC[C@@H]32)C1
- 1-hexadecanoyl-sn-glycero-3-phosphoethanolamine (MNXM32511; chebi:73004), C21H44NO7P, charge 0, SMILES CCCCCCCCCCCCCCCC(=O)OC[C@@H](O)COP(=O)([O-])OCC[NH3+]
- phosphatidylethanolamine (MNXM115; chebi:16038), C7H12NO8P*2, charge 0, SMILES [*]C(=O)OCC(COP(=O)(O)OCCN)OC([*])=O
- cholesterol (MNXM726122; chebi:16113), C27H46O, charge 0, SMILES CC(C)CCC[C@@H](C)[C@H]1CC[C@H]2[C@@H]3CC=C4C[C@@H](O)CC[C@]4(C)[C@H]3CC[C@]12C

The same reaction in each source database:
- BiGG LCAT54e (Lecithin-Cholesterol Acyltransferase, Formation of 1-Palmitoylglycerophosphoethanolamine): Cholesterol ester (from FULLR2) + 1-Palmitoylglycerophosphoethanolamine = Chsterol c + Phosphatidylethanolamine (homo sapiens)
